Organism: Homo sapiens
Category: Metabolic

Compounds and other labels in the diagram:
Amino acids; Protein

Pathway: Solcoseryl Drug Metabolism (SMP0129985)